DZIP1: pathway-derived functional interactions
Reactome functional interaction network. Organism: Homo sapiens.

- DZIP1 acts on [activation] CUL3, GLI2, GLI3, RBX1, SPOP.